Tetrangulol (cpd09150) in ModelSEED biochemistry

formula C19H12O4, charge 0, mass 304.0; SMILES Cc1cc(O)c2c3c(ccc2c1)C(=O)c1c(O)cccc1C3=O; InChIKey NFUYRESOTVGLRL-UHFFFAOYSA-N

KEGG C12397

Formed in:
- Tetrangomycin => H2O + Tetrangulol (rxn04485)
- 8-O-Methyltetrangulol => Tetrangulol (rxn04486)
Consumed in:
- Tetrangulol => 19-Hydroxytetrangulol (rxn04488)